Organism: Arabidopsis thaliana
Assembly: Heterotetramer

Components:
1. myo-inositol hexakisphosphate (CHEBI:17401), 1 copy
2. zinc(2+) (CHEBI:29105), 3 copies
3. TIR1 (Protein TRANSPORT INHIBITOR RESPONSE 1, UniProt Q570C0), 1 copy
4. RBX1A (RING-box protein 1a, UniProt Q940X7), 1 copy
5. CUL1 (Cullin-1, UniProt Q94AH6), 1 copy
6. ASK10 (SKP1-like protein 10, UniProt Q9LSX8), 1 copy

Ligands: indole-3-acetic acid (IAA) (CHEBI:16411)
EC: 2.3.2.27
Evidence: biological system reconstruction evidence based on inference from background scientific knowledge used in manual assertion (ECO:0005547)
References: PMID 17410169, PMID 21554755

Complex: SCF(TIR1) ubiquitin ligase complex, variant CUL1-RBX1A-ASK10
Complex Portal accession: CPX-1523
Also called: CRL1 complex; Cullin-RING Ligase 1 complex; Cullin-RING ubiquitin Ligase 1 complex; Cullin-Really Interesting New Gene E3 Ligase 1; Cullin-RING E3 ubiquitin ligase 1; SCF-TIR1 ubiquitin-ligase complex

SCF-TIR1 is a member of the SCF (Skp1-Cullin-F-box) E3 ubiquitin ligase family, which catalyse the last step of ubiquitination cascade, promoting transfer of ubiquitin from an E2 enzyme to form a covalent bond with a substrate lysine. It perceives auxin signal and degrades Aux/IAA transcription repressors.

Properties: CUL1 is elongated and functions as a scaffold in the complex. ASK10 binds to the N-terminal region of CUL1 and acts as an adapter recruiting the F-box protein TIR1 which binds to indole-3-acetic acid (IAA) and the substrate, Aux/IAA transcription repressors. RBX1A binds to the C-terminal cullin-homology domain of CUL1 and recruits E2 enzyme. The leucine-rich repeat domain of TIR1 contains an inositol hexakisphosphate co-factor and recognizes auxin and the Aux/IAA polypeptide substrate through a single surface pocket. Anchored to the base of the TIR1 pocket, auxin binds to a partially promiscuous site. Docked on top of auxin, the Aux/IAA substrate peptide occupies the rest of the TIR1 pocket and completely encloses the hormone-binding site. By filling in a hydrophobic cavity at the protein interface, auxin enhances the TIR1-substrate interactions by acting as a molecular glue.

Gene Ontology: response to auxin (GO:0009733); SCF ubiquitin ligase complex (GO:0019005); auxin-activated signaling pathway (GO:0009734)